Organism: Bifidobacteriaceae
Source: RegPrecise 3
Regulator type: Transcription factor
Genomes: Bifidobacterium longum NCC2705 (7 genes); Bifidobacterium bifidum NCIMB 41171 (3 genes); Bifidobacterium dentium Bd1 (5 genes); Bifidobacterium animalis subsp. lactis AD011 (5 genes); Bifidobacterium breve DSM 20213 (2 genes); Bifidobacterium angulatum DSM 20098 (2 genes)
Most common sites: AGATGTTATCGCAACCATAG, TGATGATAACGCAAACATTT, TTATGTTTACGCAAACACGA, TCGTGTTTGCGTAAACATAA, AAATGTTTGCGTTATCATCA, AAATGTTTGCGTTACCATGA

Regulated gene orthologs, most conserved first:
- bgaB (Beta-galactosidase (EC 3.2.1.23)): 5 of 6 genomes (BL1168, BbifN4_010100008761, BDP_0657, BLA_0462, BIFANG_00302)
- bgaR (Transcriptional regulator for beta-galactosides utilization, LacI family): 5 of 6 genomes (BL1171, BbifN4_010100008751, BLA_0465, BIFBRE_00761, BIFANG_00301)
- bgaZ (Putative beta-galactoside ABC transport system, permease component 1): 4 of 6 genomes (BL1169, BbifN4_010100008756, BDP_0656, BLA_0463)
- bgaX (Putative beta-galactoside ABC transport system, periplasmic component): 4 of 6 genomes (BL1165, BDP_0659, BLA_0461, BIFBRE_00764)
- bgaY (Putative beta-galactoside ABC transport system, permease component 2): 3 of 6 genomes (BL1170, BDP_0655, BLA_0464)
- abfA1 (Alpha-N-arabinofuranosidase (EC 3.2.1.55)): 2 of 6 genomes (BL1166, BDP_0658)

Regulog: BgaR - Bifidobacteriaceae
Biological process: Galactosides utilization
Effector: Beta-galactosides
Regulator family: LacI
